Automatic matches of the figure's words to Homo sapiens gene names (unchecked): BDNF, CAV1, PTEN, BAD, BAX, TNF, TRADD, TRAF2, RHOA, PLG

Caption: Review of glaucoma related signaling pathways and their mechanisms. BDNF, brain-derived neurotrophic factor; TrkB, tropomyosin receptor kinase B; PLCγ1, 1-phosphatidylinositol 4,5-bisphosphate phosphodiesterase γ-1; CaMKII, Ca2+-calmodulin protein kinase II; DAG, diacylglycerol; PKC, protein kinase C; CREB, cAMP-response element binding protein; Shp2, tyrosine phosphatase 2; Cav-1, caveolin-1; RTKs, receptor tyrosine kinases; IRS1, insulin receptor substrate 1; PI3K, phosphoinositide 3-kinase; PKB, protein kinase B; GSK-3, glycogen synthase kinase 3; BAD, Bcl-2-associated death promoter; BAX, Bcl-2 Associated X Protein; cyt-c, cytochrome c; Apaf-1, apoptotic protease activating factor 1; caspase, cysteinyl aspartate specific proteinase; PTEN, phosphatase and tensin homolog; PDK1, 3-phosphoinositide-dependent protein kinase 1; TNF, tumor necrosis factor; TNFR, TNF receptor; TRADD, TNFR type 1-associated death domain protein; TRAF2, TNFR associated factor 2; Trx, thioredoxin; MAPK, mitogen-activated protein kinase; MAPKKK, MAPK kinase kinase; ASK1, apoptosis signal-regulating kinase 1; MAPKK, MAPK kinase; MKK4/7, MAPK kinase 4/7; MKK3/6, MAPKkinase 3/6; ROCK1, Rho-associated coiled-coil forming protein kinase 1; JIP1/2, JNK-interacting protein 1; JNK, c-Jun N-terminal kinase; TGF-β, Transforming growth factor-beta; TβRI, TGF-β type I receptor; TβRII, TGF-β type II receptor; RhoA, Ras homolog family member A; ECM, extracellular matrix; Src, non-receptor tyrosine kinase; CASL, Src scaffolding protein; PIP2, phosphatidylinositol-4,5-bisphosphate; PIP3, phosphatidylinositol-3,4,5-bisphosphate
Paper: The molecular mechanisms underlying retinal ganglion cell apoptosis and optic nerve regeneration in glaucoma (Review). Xiaotong Wang, et al. Int J Mol Med. 2025 Apr;55(4). PMC11878485, F2
Pathway figure: Review of glaucoma related signaling pathways and their mechanisms
